Pathway: L-arginine degradation via AST pathway
Organism: Klebsiella pneumoniae subsp. pneumoniae (strain ATCC 700721 / MGH 78578)

Class: Amino-acid degradation

Sub-pathway: L-glutamate and succinate from L-arginine
Step 4 of 5: N-succinylglutamate 5-semialdehyde dehydrogenase, gene astD (KPN78578_11950), UniProt A6T7T5, EC 1.2.1.71
  N-succinyl-L-glutamate 5-semialdehyde + NAD(+) + H2O = N-succinyl-L-glutamate + NADH + 2 H(+) [RHEA:10812]
  Function: Catalyzes the NAD-dependent reduction of succinylglutamate semialdehyde into succinylglutamate.
  Evidence for the pathway: by sequence model
